Pathway: tRNA-queuosine biosynthesis
Organism: Prochlorococcus marinus (strain MIT 9301)

Class: tRNA modification

Member: S-adenosylmethionine:tRNA ribosyltransferase-isomerase, gene queA (P9301_04251), UniProt A3PBC3, EC 2.4.99.17
  7-aminomethyl-7-carbaguanosine(34) in tRNA + S-adenosyl-L-methionine = epoxyqueuosine(34) in tRNA + adenine + L-methionine + 2 H(+) [RHEA:32155]
  Location: Cytoplasm
  Evidence for the pathway: by sequence model
Member: NADPH-dependent 7-cyano-7-deazaguanine reductase, gene queF (P9301_16511), UniProt A3PEU9, EC 1.7.1.13
  7-aminomethyl-7-carbaguanine + 2 NADP(+) = 7-cyano-7-carbaguanine + 2 NADPH + 3 H(+) [RHEA:13409]
  Location: Cytoplasm
  Function: Catalyzes the NADPH-dependent reduction of 7-cyano-7-deazaguanine (preQ0) to 7-aminomethyl-7-deazaguanine (preQ1).
  Evidence for the pathway: by sequence model
Member: Queuine tRNA-ribosyltransferase, gene tgt (P9301_02941), UniProt A3PAZ2, EC 2.4.2.29
  7-aminomethyl-7-carbaguanine + guanosine(34) in tRNA = 7-aminomethyl-7-carbaguanosine(34) in tRNA + guanine [RHEA:24104]
  Cofactors: Zn(2+)
  Evidence for the pathway: by sequence model
